NCK1: pathway-derived functional interactions
Reactome functional interaction network. Organism: Homo sapiens.

- NCK1 acts on [activation, catalysis, same complex, shared input] CDC42.
- NCK1 acts on [activation, same complex, shared input] ACTR2, ACTR3, ARPC1B, ARPC2, ARPC3, ARPC4, ARPC5, TRIO, WAS.
- NCK1 acts on [activation] ARF6, MAP4K4, MAPK8.
- NCK1 acts on [catalysis, same complex, shared input] PAK1.
- NCK1 acts on [catalysis] MAPK11, MAPK12, MAPK13, MAPK14.
- NCK1 acts on and is acted on by [activation, catalysis, same complex, shared input] RAC1.
- NCK1 acts on and is acted on by [catalysis, same complex, shared input] BLNK, BTK, CD79A, CD79B, GRB2, IGHD, IGHM, IGHV, IGHV1-2, IGHV1-46, IGHV1-69, IGHV2-5, IGHV2-70, IGHV3-11, IGHV3-13, IGHV3-23, IGHV3-30, IGHV3-33, IGHV3-48, IGHV3-53, IGHV3-7, IGHV3-9, IGHV4-34, IGHV4-39, IGHV4-59, IGHV7-81, IGKC, IGKV1-12, IGKV1-16, IGKV1-17, IGKV1-33, IGKV1-39, IGKV1-5, IGKV1D-12, IGKV1D-16, IGKV2-29, IGKV2-30, IGKV2D-28, IGKV2D-30, IGKV2D-40, IGKV3-11, IGKV3-15, IGKV3-20, IGKV3D-20, IGKV4-1, IGKV5-2, IGLC1, IGLC2, IGLC3, IGLC6, IGLC7, IGLV, IGLV1-40, IGLV1-44, IGLV1-47, IGLV1-51, IGLV2-11, IGLV2-14, IGLV2-23, IGLV2-8, IGLV3-1, IGLV3-19, IGLV3-21, IGLV3-25, IGLV3-27, IGLV6-57, IGLV7-43, PLCG2, SH3KBP1, SOS1, SYK, VAV1.
- NCK1 inhibits (-) [inhibition] HRAS.
- NCK1 inhibits (-) and is acted on by [activation, inhibition] ILF3, PRKRA.
- NCK1 is acted on by [activation, catalysis, same complex, shared input] PTK2.
- NCK1 is acted on by [activation, same complex, shared input] DOK1, EIF2AK2, FYN, GDNF, GFRA1, PDGFB, PDGFRB, RET, SRC, YES1.
- NCK1 is acted on by [activation] ANGPT1, TEK.
- NCK1 is acted on by [catalysis] LYN.
- NCK1 is acted on by [expression control] E2F6.
- NCK1 is functionally linked, without direction, to [same complex, same reaction] GIT1, JAK2, PIR.
- NCK1 is functionally linked, without direction, to [same complex, shared input] ABLIM1, ABLIM2, ABLIM3, ACTB, ACTG1, ARPC1A, BCAR1, DCC, DOCK1, DOK2, EFNA1, EFNB1, EGF, EGFR, EPHA2, EPHB1, EPHB2, FLT1, GAB1, GRAP2, HGF, KDR, KIRREL1, LAT, LCP2, MET, NPHS1, NPHS2, NTN1, PAK2, PAK3, PDGFA, PDGFRA, PXN, RASA1, ROBO1, SLIT2, SOS2, VAV2, VAV3, VEGFA, WASL, WIPF1, WIPF2, WIPF3.
- NCK1 is functionally linked, without direction, to [same complex] ARHGEF7, GIT2.
- NCK1 is functionally linked, without direction, to [same reaction] ADAR, CENPS, CENPX, DNAJC3, DUS2, FAAP100, FAAP20, FAAP24, FANCA, FANCB, FANCC, FANCE, FANCF, FANCG, FANCL, FANCM, HEL-S-275, HSPA1B, HSPA8, NPM1, SPHK1, STAT1, STAT3, TARBP2, WASF2.